Curated chemical-gene interactions, Comparative Toxicogenomics Database
Organism: Mus musculus

The compound results in decreased expression of mRNA:
- Pparg, Retn (PMID 23748787)

The compound results in increased expression of mRNA:
- Adipoq (PMID 23748787)

Interactions in context:
- the compound inhibits the reaction [potassium oxonate results in increased expression of ABCG2 protein] (PMID 22865646)
- the compound inhibits the reaction [potassium oxonate results in increased expression of SLC22A12 protein] (PMID 22865646)
- the compound inhibits the reaction [potassium oxonate results in increased expression of UMOD protein] (PMID 22865646)

Effects on cell and tissue processes:
- the compound inhibits the reaction [potassium oxonate results in decreased creatinine metabolic process], in Serum (PMID 22865646)
- the compound results in decreased fat cell differentiation, in 3T3 Cells (PMID 23748787)
- the compound inhibits the reaction [potassium oxonate results in decreased urate catabolic process], in Serum (PMID 22865646)
- the compound inhibits the reaction [potassium oxonate results in decreased urate metabolic process], in Serum (PMID 22865646)

Compound: 4-hydroxystilbene (MeSH C064297)
